EC 3.4.14.5: dipeptidyl-peptidase IV (BRENDA) (part 30 of 33)
Reaction: release of an N-terminal dipeptide, Xaa-Yaa-/-Zaa-, from a polypeptide, preferentially when Yaa is Pro, provided Zaa is neither Pro nor hydroxyproline

Protein in Mus musculus: studied in [Bauvois 1988, David 1993, Rosenblum 2003, Guieu 2006, Edmondson 2006, Biftu 2007b, Inamoto 2006, Drucker 2007, Green 2006a, Yasuda 2006, Green 2006b, Campbell 2008, Preller 2007, Pissurlenkar 2007, Roy 2007, Ahren 2007c, Matsuyama-Yokono 2008, Ansorge 2009, Kim 2008b, Kim 2009, Moritoh 2008, Moritoh 2009, Tahara 2009a, Connolly 2008, Fuchs 2009]; studied in [Thomas 2008, Cheng 2008, Kuehlmann 2009, Liu 2009, Matsuyama-Yokono 2009a, Someya 2008, Matsuyama-Yokono 2009b, Tahara 2009b, Vora 2009, Reinhold 2009, Herlihy 2013]; wild-type mice and enzyme-deficient mutant strain C57BI/6 mice [Zhu 2003]; high fat-fed mice [Kondo 2008]; male C57BL/6NCrj mice [Yamazaki 2007]; Dpp4 (P28843) [Sato 2012]
Reaction and mechanism in Mus musculus: release of an N-terminal dipeptide, Xaa-Yaa-/-Zaa-, from a polypeptide, preferentially when Yaa is Pro, provided Zaa is neither Pro nor hydroxyproline (cleaves dipeptides containing proline or alanine or one of several other amino acids at the penultimate position from the amino termini of substrates, contains a Ser-His-Asp catalytic triad, active site structure, the Glu-Glu motif is necessary for amino dipeptide selection) [Rosenblum 2003]
Natural substrates and products in Mus musculus: may play a role in cell attachment to collagen [Bauvois 1988]; enzyme is important for metabolic regulation [Rosenblum 2003]; gastrin releasing peptide-(1-27) + H2O => ? (i.e. GRP-(1-27), cleaves N-terminal dipeptide VP) [Zhu 2003]; gastrin releasing peptide-(3-27) + H2O => ? (i.e. GRP-(3-27), cleaves N-terminal dipeptide LP) [Zhu 2003]; glucagon-like peptide 1 + H2O => ? (i.e. GLP-1, degradation, regulation of activity, cleaves N-terminal dipeptide HA) [Zhu 2003]; glucagon-like peptide 2 + H2O => ? (i.e. GLP-1, degradation, regulation of activity, cleaves N-terminal dipeptide HA) [Zhu 2003]; glucose-dependent insulinotropic polypeptide + H2O => ? (i.e. GIP, cleaves N-terminal dipeptide YA) [Zhu 2003]; growth hormone releasing hormone-(1-29) fragment + H2O => ? (i.e. GHRH-(1-29), cleaves N-terminal dipeptide YA) [Zhu 2003]; growth hormone releasing hormone-(1-44) fragment + H2O => ? (i.e. GHRH-(1-44), cleaves N-terminal dipeptide YA) [Zhu 2003]; growth hormone-(1-43) fragment + H2O => ? (cleaves N-terminal dipeptide FP) [Zhu 2003]; incretin hormone + H2O => ? [Zhu 2003]; substrate specificity, cleavage of N-terminal dipeptide, no activity with vasoactive intestinal peptide, glucagon and secretin are poor substrates [Zhu 2003]; oxyntomodulin + H2O => ? (cleaves N-terminal dipeptide HS) [Zhu 2003]; pituitary adenylate cyclase-activating polypeptide-(1-27) + H2O -> ? (i.e. PACAP27, cleaves N-terminal dipeptide HS) [Zhu 2003]; pituitary adenylate cyclase-activating polypeptide-(1-38) + H2O -> ? (i.e. PACAP38, enzyme plays a major role in the degradation of circulating PACAP38, cleaves N-terminal dipeptide HS) [Zhu 2003]; DPP-IV influences pain perception via modulation of the peripheral concentration of substance P [Guieu 2006]; DPP-4 plays a role in the control of immune function, inflammatory responses, and behavior [Drucker 2007]; SDF-1/CXCL12 + H2O -> ? (CD26 may play a role in SDF-1/CXCL12 mediated functions such as chemotaxis) [Campbell 2008]; CD26/DP IV is a nonredundant inhibitory receptor controlling T cell activation and Th1-mediated autoimmunity [Preller 2007]; glucagon-like peptide 1 + H2O -> ? [Kim 2008b, Kim 2009, Moritoh 2008, Moritoh 2009, Connolly 2008, Fuchs 2009, Cheng 2008, Liu 2009, Matsuyama-Yokono 2009a, Someya 2008, Matsuyama-Yokono 2009b, Tahara 2009b]; glucose-dependent insulinotropic peptide + H2O -> ? [Kim 2008b, Kim 2009, Connolly 2008, Thomas 2008]; glucosedependent insulinotropic polypeptide + H2O -> ? [Moritoh 2008]
Natural substrates and products in Mus musculus: glucagon-like peptide + H2O -> ? [Thomas 2008]; gastric inhibitory polypeptide + H2O -> ? [Liu 2009]
Substrates and products in Mus musculus: Gly-Pro-4-nitroanilide + H2O -> Gly-Pro + 4-nitroaniline [Bauvois 1988, David 1993, Rosenblum 2003]; specifically recognized immobilized gelatin and type I collagen [Bauvois 1988]; Ser624, Asp702, and His734 form the catalytic triad [David 1993]; GLP-1 + H2O -> ? (an incretin involved in the glucose-dependent production of insulin) [Rosenblum 2003]; enzyme binds to CD45 and to adenosine deaminase [Rosenblum 2003]; Ala-Pro-7-amido-4-methylcoumarin + H2O -> Ala-Pro + 7-amino-4-methylcoumarin [Zhu 2003]; glucagon-like peptide 1 + H2O -> ? (i.e. GLP-1, degradation, regulation of activity) [Zhu 2003]; glucose-dependent insulinotropic polypeptide + H2O -> ? (i.e. GIP) [Zhu 2003]; growth hormone-(1-43) fragment + H2O -> ? [Zhu 2003]; incretin hormone + H2O -> ? [Zhu 2003]; oxyntomodulin + H2O => ? [Zhu 2003]; pituitary adenylate cyclase-activating polypeptide-(1-38) + H2O -> ? (i.e. PACAP38, a critical mediator in lipid and carbohydrate metabolism) [Zhu 2003]; Gly-Pro-4-methylcoumarin 7-amide + H2O -> Gly-Pro + 7-amino-4-methylcoumarin [Edmondson 2006]; Gly-Pro-p-nitroanilide + H2O -> Gly-Pro + p-nitroaniline [Yasuda 2006]; glucagon-like peptide-2 + H2O -> ? [Green 2006b]; SDF-1/CXCL12 + H2O -> ? (CD26 can cleave SDF-1/CXCL12 to a chemotactically-null molecule) [Campbell 2008]; Gly-L-Pro-7-amido-4-methylcoumarin + H2O -> Gly-L-Pro + 7-amino-4-methylcoumarin [Matsuyama-Yokono 2008, Kim 2008b, Kim 2009, Liu 2009, Someya 2008, Tahara 2009b]; Gly-L-Pro-4-nitroanilide + H2O -> Gly-L-Pro + 4-nitroaniline [Ansorge 2009]; Gly-L-Pro-4-nitroanilide -> Gly-L-Pro + 4-nitroaniline [Moritoh 2008, Kuehlmann 2009]; L-Ala-L-Pro-4-nitroanilide -> L-Ala-L-Pro + 4-nitroaniline [Connolly 2008]; H-Ala-L-Pro-7-amido-4-methylcoumarin + H2O -> H-Ala-L-Pro + 7-amino-4-methylcoumarin [Thomas 2008]; Gly-Pro-7-amido-4-methylcoumarin + H2O -> Gly-Pro + 7-amino-4-methylcoumarin [Reinhold 2009]
Inhibitors (-) in Mus musculus: Ala-Pro-Gly [Bauvois 1988]; diisopropyl fluorophosphate [Bauvois 1988]; Gly-Pro-Ala [Bauvois 1988]; phenylmethylsulfonyl fluoride [Bauvois 1988]; NVP DPP728 (in vivo study) [Rosenblum 2003]; (2S,3S)-3-amino-4-(3,3-difluoropyrrolidin-1-yl)-N,N-dimethyl-4-oxo-2-(4-[1,2,4]triazolo[1,5-a]-pyridin-6-ylphenyl)butanamide (a selective alpha-amino amide dipeptidyl peptidase IV inhibitor for the treatment of type 2 diabetes) [Edmondson 2006]; (3R)-4-[(3R)-3-amino-4-(2,4,5-trifluorophenyl)butanoyl]-3-(2,2,2-trifluoroethyl)-1,4-diazepan-2-one (competitive, reversible inhibitor) [Biftu 2007b]; (3R)-4-[(3R)-3-amino-4-(2,4,5-trifluorophenyl)butanoyl]-3-methyl-1,4-diazepan-2-one (pharmacokinetic parameters) [Biftu 2007b]; Syrrx106124 (acutely lowers blood glucose and enhances glucose-stimulated insulin secretion in wild-type mice and in mice with targeted disruption of single incretin receptors) [Drucker 2007]; TP8211 (acutely lowers blood glucose and enhances glucose-stimulated insulin secretion in wild-type mice and in mice with targeted disruption of single incretin receptors) [Drucker 2007]; vildagliptin (acutely lowers blood glucose and enhances glucose-stimulated insulin secretion in wild-type mice and in mice with targeted disruption of single incretin receptors) [Drucker 2007]; metformin [Green 2006a]; 3-but-2-ynyl-5-methyl-2-piperazin-1-yl-3,5-dihydro-4H-imidazo[4,5-d]pyridazin-4-one tosylate (selective and competitive dipeptidyl peptidase-IV inhibitor) [Yasuda 2006]; Diprotin A [Campbell 2008]; 3-but-2-ynyl-5-methyl-2-piperazin-1-yl-3,5-dihydro-4H-imidazo[4,5-d]pyridazin-4-one tosylate (i.e. E3024, pharmacokinetic profile) [Pissurlenkar 2007]; 3-but-2-ynyl-5-methyl-2-piperazin-1-yl-3,5-dihydro-4H-imidazo[4,5-d]pyridazin-4-one tosylate (i.e. E3024, selective, and competitive) [Yamazaki 2007]; LAF-237 [Roy 2007]; vildagliptin [Roy 2007, Ahren 2007c, Matsuyama-Yokono 2008, Thomas 2008, Matsuyama-Yokono 2009a]; ASP-8497 ((2S,4S)-4-fluoro-1-([[4-methyl-1-(methylsulfonyl)piperidin-4-yl]amino]acetyl)pyrrolidine-2-carbonitrile monofumarate, selective and competitive inhibitor of DPP-IV, ASP8497 is a DPP-IV inhibitor with long-acting antidiabetic effect that might be a potential agent for type 2 diabetes) [Matsuyama-Yokono 2008]; saxagliptin [Matsuyama-Yokono 2008, Thomas 2008]; sitagliptin [Matsuyama-Yokono 2008, Thomas 2008]; Lys[Z(NO2)]-pyrrolidide (non-specific DPIV inhibitor) [Ansorge 2009]; Lys[Z(NO2)]-thiazolidide (non-specific DPIV inhibitor) [Ansorge 2009]
Inhibitors (-) in Mus musculus: sitagliptin (MK0431, potent inhibitor, inhibition of DPP-IV with sitagliptin (dose of 4g/kg/day over 7 days) prolongs islet graft retention in a type 1 diabetes mouse model) [Kim 2008b]; MK0431 (sitagliptin, treatment of NOD mice with daily 4 g/kg MK0431 before and after islet transplantation results in prolongation of islet graft survival) [Kim 2009]; alogliptin (i.e. 2-[[6-[(3R)-3-amino-1-piperidinyl]-3,4-dihydro-3-methyl-2,4-dioxo-1(2H)-pyrimidinyl]methyl]benzonitrile monobenzoate, formerly SYR-322, potent and highly selective dipeptidyl peptidase-4 inhibitor, after 2 days alogliptin (0.002%, 0.01%, or 0.03%) dose-dependently inhibits DPP-4 activity by 28-82%) [Moritoh 2008]; alogliptin (i.e. 2-[[6-[(3R)-3-amino-1-piperidinyl]-3,4-dihydro-3-methyl-2,4-dioxo-1(2H)-pyrimidinyl]methyl]benzonitrilemonobenzoate, about 80% inhibition of DPP-4 after 4-week treatment with 45.7 mg/kg/day (0.03%) alogliptin) [Moritoh 2009]; ASP8497 (i.e. [(2S,4S)-4-fluoro-1-([4-methyl-1-(methylsulfonyl)piperidin-4-yl]amino]acetyl)pyrrolidine-2-carbonitrile monofumarate, the combination of 1 mg/kg ASP8497 with antidiabetic drugs can be useful for correcting the postprandial hyperglycemia seen with type 2 diabetes) [Tahara 2009a]; H-(S)-alaninyl-(R)-boro-proline [Connolly 2008]; H-(S)-Glu-(R)-boro-alanine [Connolly 2008]; H-(S)-glutaminyl-(R)-boro-alanine [Connolly 2008]; H-(S)-glutamyl-(R)-boro-proline [Connolly 2008]; H-(S)-valinyl-(R)-boro-alanine [Connolly 2008]; H-(S)-valinyl-(R)-boro-proline [Connolly 2008]; H-glycyl-(R)-boro-proline [Connolly 2008]; N-acetyl-(S)-valinyl-(R)-boro-proline [Connolly 2008]; BI 1356 (proposed trade name ONDERO, exhibits a prominent concentration-dependent plasma protein binding due to a saturable high affinity binding to the DPP-4 target in plasma) [Fuchs 2009]; alogliptin [Thomas 2008]; BI 1356 (competitive inhibitor, i.e. (R)-8-(3-amino-piperidin-1-yl)-7-but-2-ynyl-3-methyl-1-(4-methyl-quinazolin-2-ylmethyl)-3,7-dihydro-purine-2,6-dione, proposed trade name Ondero, BI 1356 is more than 10000fold selective for DPP-4 than DPP-8, DPP-9, aminopeptidases N and P, prolyloligopeptidase, trypsin, plasmin, and thrombin and is 90-fold more selective than for fibroblast activation protein in vitro) [Thomas 2008]; LAF237 (i.e. (S)-1-[(3-hydroxy-1-adamantyl)ammo]acetyl-2-cyanopyrrolidine) [Cheng 2008]; Lys[Z(NO2)]-pyrrolidide [Kuehlmann 2009]; ASP8497 [Matsuyama-Yokono 2009a]; ASP8497 (potent, selective, and competitive dipeptidyl peptidase-IV inhibitor with antihyperglycemic activity, i.e. (2S,4S)-4-fluoro-1-([[4-methyl-1-(methylsulfonyl)piperidin-4-yl]amino]acetyl)pyrrolidine-2-carbonitrile monofumarate) [Someya 2008]
Inhibitors (-) in Mus musculus: vildagliptin (LAF237, 1-[[3-hydroxy-1-adamantyl]amino]acetyl-2-cyano-(S)-pyrrolidine) [Someya 2008]; ASP8497 (i.e. (2S,4S)-4-fluoro-1-([[4-methyl-1-(methylsulfonyl)piperidin-4-yl]amino]acetyl)pyrrolidine-2-carbonitrile monofumarate, potent DPP-IV inhibitor and potential agent for the treatment of type 2 diabetes) [Matsuyama-Yokono 2009b]; ASP8497 (i.e. (2S,4S)-4-fluoro-1-([[4-methyl-1-(methylsulfonyl)-piperidin-4-yl]amino]acetyl)pyrrolidine-2-carbonitrile monofumarate, potent and long-acting inhibitor of plasma DPP-IV activity, inhibitory activity lasts up to 24 h when administered at 5 mg/kg twice a day or 10 mg/kg once a day) [Tahara 2009b]; saxagliptin (BMS-477178, (1S,3S,5S)-2-[(2S)-2-amino-2-(3-hydroxy-1-adamantyl)acetyl]-2-azabicyclo[3.1.0]-hexane-3-carbonitrile hydrochloride) [Tahara 2009b]; sitagliptin (MK-0431, (2 R)-4-oxo-4-[3-(trifluoromethyl)-5,6-dihydro[1,2,4]triazolo-[4,3-a]pyrazin-7(8H)-yl]-1-(2,4,5-trifluorophenyl)butan-2-amine phosphate) [Tahara 2009b]; vildagliptin (LAF237, 1-[[(3-hydroxy-1-adamantyl)-amino]acetyl]-2-cyano-(S)-pyrrolidine) [Tahara 2009b]; (R)-3-amino-4-(2,5-difluorophenyl)-1-(3-(trifluoromethyl)-5,6-dihydro-[1,2,4]triazolo[4,3-a]pyrazin-7(8H)-yl)butan-1-one [Vora 2009]; selective inhibition of DPP-IV does not impair T dependent immune responses to antigenic challenge [Vora 2009]; DP IV-I3 (selective DP IV inhibitor, 87% inhibition at 0.01 mM) [Reinhold 2009]; Lys[Z(NO2)]-pyrrolidide (non-selective inhibitor of DP IV-like activity; non-specific DPIV inhibitor, 96% inhibition at 0.01 mM) [Reinhold 2009]; Lys[Z(NO2)]-thiazolidide (non-selective inhibitor of DP IV-like activity; non-specific DPIV inhibitor) [Reinhold 2009]; [(2R)-4-oxo-4-[3-(trifluoromethyl)-5,6-dihydro-1,2,4[triazolo]4,3-alpha]pyrazin-7(8H)-yl]-1-(2,5-difluorophenyl)butan-2-amine hydrochloride (selective DP IV inhibitor) [Reinhold 2009]; vildagliptin (vildagliptin improves glucose tolerance and increases the beta-cell mass by reducing beta-cell apoptosis in Insulin Receptor Substrate-2-Knockout mice fed a high-fat diet, and the reduction of beta-cell apoptosis by vildagliptin is independent of the Insulin Receptor Substrate-2 expression in the cells) [Sato 2012]
IC50 in Mus musculus: 0.029 mM for metformin (ob/ob diabetic mice) [Green 2006a]; 0.038 mM for metformin (normal mice) [Green 2006a]; 0.0001 mM for 3-but-2-ynyl-5-methyl-2-piperazin-1-yl-3,5-dihydro-4H-imidazo[4,5-d]pyridazin-4-one tosylate (recombinant enzyme) [Yasuda 2006]; 0.00028 mM for 3-but-2-ynyl-5-methyl-2-piperazin-1-yl-3,5-dihydro-4H-imidazo[4,5-d]pyridazin-4-one tosylate (plasma enzyme) [Yasuda 2006]; 0.00000257 mM for saxagliptin (in 25 mM HEPES, 140 mM NaCl, 80 mM MgCl2, 0.5% BSA, pH 7, at 25°C) [Matsuyama-Yokono 2008]; 0.00000324 mM for vildagliptin (in 25 mM HEPES, 140 mM NaCl, 80 mM MgCl2, 0.5% BSA, pH 7, at 25°C) [Matsuyama-Yokono 2008]; 0.00000386 mM for ASP-8497 (in 25 mM HEPES, 140 mM NaCl, 80 mM MgCl2, 0.5% BSA, pH 7, at 25°C) [Matsuyama-Yokono 2008]; 0.0000213 mM for sitagliptin (in 25 mM HEPES, 140 mM NaCl, 80 mM MgCl2, 0.5% BSA, pH 7, at 25°C) [Matsuyama-Yokono 2008]; 0.00041 mM for Lys[Z(NO2)]-thiazolidide [Ansorge 2009]; 0.0013 mM for Lys[Z(NO2)]-pyrrolidide [Ansorge 2009]; 0.0000026 mM for ASP8497 (median inhibition concentration, in 25 mM HEPES, 140 mM NaCl, 80 mM MgCl2, 0.5% bovine serum albumin, at pH 7.3 and 25°C) [Someya 2008]; 0.000027 mM for (R)-3-amino-4-(2,5-difluorophenyl)-1-(3-(trifluoromethyl)-5,6-dihydro-[1,2,4]triazolo[4,3-a]pyrazin-7(8H)-yl)butan-1-one [Vora 2009]
KM in Mus musculus: 0.63 mM for Gly-Pro-4-nitroanilide [Bauvois 1988]
Specific activity in Mus musculus: 0.0683 µmol/min/mg [Bauvois 1988]; substrate specificity [Zhu 2003]
Function in Mus musculus: malfunction (DPP-IV knockout mice have no major differences in the leukocytes populations in spleen, thymus and blood as compared to their wild type controls) [Vora 2009]; physiological function (dipeptidyl peptidase IV regulates T lymphocyte activation) [Reinhold 2009]; physiological function (inhibition of enzyme by vildagliptin improves glucose tolerance and increases the beta-cell mass by reducing beta-cell apoptosis in Insulin Receptor Substrate-2-knockout mice fed a high-fat diet, and the reduction of beta-cell apoptosis by vildagliptin is independent of the Insulin Receptor Substrate-2 expression in the cells) [Sato 2012]
Localisation in Mus musculus: cytoplasmic membrane [Bauvois 1988]; extracellular (on cell surface) [Rosenblum 2003]; cell surface [Campbell 2008]
Source tissue in Mus musculus: fibroblast (normal, 3T3, and transformed, 3T12) [Bauvois 1988]; T-cell (cell surface) [Rosenblum 2003]; B-lymphocyte [Guieu 2006]; T-lymphocyte [Guieu 2006]; blood plasma [Green 2006a, Yasuda 2006, Matsuyama-Yokono 2008, Kim 2008b, Kim 2009, Moritoh 2008, Moritoh 2009, Tahara 2009a, Connolly 2008, Thomas 2008, Liu 2009, Matsuyama-Yokono 2009a, Someya 2008, Matsuyama-Yokono 2009b, Tahara 2009b]; bone marrow [Campbell 2008]; hematopoietic stem cell [Campbell 2008]; artery (in artery DPIV represents 92% of the total Gly-L-Pro-4-nitroanilide-hydrolyzing activity) [Ansorge 2009]; blood plasma (in blood plasma DPIV represents 78% of the total Gly-L-Pro-4-nitroanilide-hydrolyzing activity) [Ansorge 2009]; brain (in brain DPIV represents 22% of the total Gly-L-Pro-4-nitroanilide-hydrolyzing activity) [Ansorge 2009]; colon (in colon DPIV represents 33% of the total Gly-L-Pro-4-nitroanilide-hydrolyzing activity) [Ansorge 2009]; duodenum (in duodenum DPIV represents 89% of the total Gly-L-Pro-4-nitroanilide-hydrolyzing activity) [Ansorge 2009]; heart (in heart DPIV represents 71% of the total Gly-L-Pro-4-nitroanilide-hydrolyzing activity) [Ansorge 2009]; ileum (in ileum DPIV represents 94% of the total Gly-L-Pro-4-nitroanilide-hydrolyzing activity) [Ansorge 2009]; kidney (in kidney DPIV represents 92% of the total Gly-L-Pro-4-nitroanilide-hydrolyzing activity) [Ansorge 2009]; liver (in liver DPIV represents 94% of the total Gly-L-Pro-4-nitroanilide-hydrolyzing activity) [Ansorge 2009]; lung (in lung DPIV represents 94% of the total Gly-L-Pro-4-nitroanilide-hydrolyzing activity) [Ansorge 2009]; lymph node (in lymph nodes DPIV represents 62% of the total Gly-L-Pro-4-nitroanilide-hydrolyzing activity) [Ansorge 2009]; pancreas (in pancreas DPIV represents 14% of the total Gly-L-Pro-4-nitroanilide-hydrolyzing activity) [Ansorge 2009]; skin (in skin DPIV represents 79% of the total Gly-L-Pro-4-nitroanilide-hydrolyzing activity) [Ansorge 2009]; splenocyte (in spleen DPIV represents 73% of the total Gly-L-Pro-4-nitroanilide-hydrolyzing activity) [Ansorge 2009]; thymus (in thymus DPIV represents 93% of the total Gly-L-Pro-4-nitroanilide-hydrolyzing activity) [Ansorge 2009]; vein (in vein DPIV represents 80% of the total Gly-L-Pro-4-nitroanilide-hydrolyzing activity) [Ansorge 2009]; pancreatic beta cell [Cheng 2008]; pancreatic islet [Cheng 2008]; lung [Kuehlmann 2009]; spleen [Reinhold 2009]; splenocyte [Reinhold 2009]
Post-translational modification in Mus musculus: side-chain modification (glycoprotein) [Bauvois 1988]; glycoprotein [Guieu 2006]
Variants in Mus musculus: D702A (no hydrolyis of Gly-Pro-4-nitroanilide) [David 1993]; D702E (no hydrolyis of Gly-Pro-4-nitroanilide) [David 1993]; H734L (no hydrolyis of Gly-Pro-4-nitroanilide) [David 1993]; H734R (no hydrolyis of Gly-Pro-4-nitroanilide) [David 1993]; S624A (no hydrolyis of Gly-Pro-4-nitroanilide) [David 1993]; S624T (no hydrolysis of Gly-Pro-4-nitroanilide) [David 1993]; knock-out mutant shows residual activity with Gly-Pro-4-nitroanilide in plasma, but not with GLP-1, mutant mice are healthy [Rosenblum 2003]
Subunits in Mus musculus: dimer (2 * 55000, SDS-PAGE) [Bauvois 1988]
Molecular weight in Mus musculus: 55000 Da (2 * 55000, SDS-PAGE) [Bauvois 1988]; 100000 Da (gel filtration) [Bauvois 1988]
pH optimum in Mus musculus: 5-6 (hydrolysis of Gly-Pro-4-nitroanilide, citrate buffer) [Bauvois 1988]; 7.5 (assay at) [Zhu 2003]
pH range in Mus musculus: 4-8 (about 40% of maximal activity at pH 4.0 and at pH 8.0, hydrolysis of Gly-Pro-4-nitroanilide, citrate buffer) [Bauvois 1988]
Temperature optimum in Mus musculus: 37 °C (assay at) [Zhu 2003]
Application in Mus musculus: medicine (specific inhibition of the enzyme shows efficacy in the treatment of type 2 diabetes) [Rosenblum 2003]; medicine ((2S,3S)-3-amino-4-(3,3-difluoropyrrolidin-1-yl)-N,N-dimethyl-4-oxo-2-(4-[1,2,4]triazolo[1,5-a]-pyridin-6-ylphenyl)butanamide is a selective alpha-amino amide dipeptidyl peptidase IV inhibitor for the treatment of type 2 diabetes) [Edmondson 2006]; medicine (DPP-4 inhibitors are effective agents for achieving blood glucose control) [Kondo 2008]; medicine (CD26 is an appropriate molecular target for renal cell carcinoma therapy. Anti-CD26 mAb treatment leads to loss of tumorigenicity. The potent antitumor effect of anti-CD26 mAb may be used in the future as novel therapeutic approaches against various CD26-positive malignancies, including renal cell carcinoma) [Inamoto 2006]; medicine (metformin decreases the plasma DPP IV activity, limiting the inactivation of exogenously administered GLP-1 and improving glycaemic control) [Green 2006a]; medicine (CD26 inhibition may represent a novel approach to increasing the efficacy and success of hematopoietic stem cell/hematopoietic progenitor cell transplantation, especially under conditions of limiting donor cell yield) [Campbell 2008]; medicine (CD26/DP IV is a nonredundant inhibitory receptor controlling T cell activation and Th1-mediated autoimmunity, and may have important therapeutic implications for the treatment of autoimmune CNS disease) [Preller 2007]; medicine (DPP-IV inhibitors may have more consistent efficacy to reduce postprandial hyperglycemia, independent of the types of carbohydrate contained in a meal. The combination of a DPP-IV inhibitor and an alpha-glucosidase inhibitor is expected to be a promising option for lowering postprandial hyperglycemia) [Pissurlenkar 2007]; medicine (a DPP-IV inhibitor (3-but-2-ynyl-5-methyl-2-piperazin-1-yl-3,5-dihydro-4H-imidazo[4,5-d]pyridazin-4-one tosylate) in combination with glybenclamide or nateglinide may be a promising option for the treatment of type 2 diabetes, and particularly, for controlling postprandial hyperglycemia in the clinic) [Yamazaki 2007]; medicine (combination of DPP IV inhibitor with low dose of thiazolidinedione can interact synergistically to represent a therapeutic advantage for the clinical treatment of type 2 diabetes without the adverse effects of haemodilution and weight gain associated with thiazolidinediones) [Roy 2007]; medicine (DPP-4 inhibition increases active glucagon-like peptide 1 levels and improves glucose tolerance and islet function with improved islet topography in mice with a beta-cellspecific overexpression of human islet amyloid peptide. These findings support the potential value of DPP-4 inhibition in the treatment of diabetes with the potential of normalizing islet function) [Ahren 2007c]
Application in Mus musculus: medicine (DPP-IV is a target for the treatment of type 2 diabetes) [Connolly 2008]; medicine (in a murine model of acute respiratory distress syndrome, aspirated bleomycin induces a significant increase in the number of neutrophils in the lungs after 3 d. Oropharyngeal aspiration of dipeptidyl peptidase IV inhibits the bleomycin-induced accumulation of mouse neutrophils) [Herlihy 2013]
Names used in Mus musculus: dipeptidyl peptidase IV [Rosenblum 2003, Yamazaki 2007, Kim 2008b, Connolly 2008, Cheng 2008, Vora 2009, Reinhold 2009]; DPP IV [Rosenblum 2003, Green 2006a, Green 2006b, Roy 2007]; enzyme belongs to the protease clan SC [Rosenblum 2003]; dipeptidyl dipeptidase IV [Zhu 2003]; DP-IV [Zhu 2003]; CD26 [Guieu 2006, Ansorge 2009, Kuehlmann 2009, Matsuyama-Yokono 2009a, Vora 2009, Reinhold 2009]; DPP-IV [Guieu 2006, Pissurlenkar 2007, Yamazaki 2007, Matsuyama-Yokono 2008, Kim 2008b, Kim 2009, Connolly 2008, Cheng 2008, Liu 2009, Matsuyama-Yokono 2009a, Someya 2008, Matsuyama-Yokono 2009b, Tahara 2009b, Vora 2009]; DPP-4 [Edmondson 2006, Kondo 2008, Biftu 2007b, Drucker 2007, Ahren 2007c, Moritoh 2008, Moritoh 2009, Fuchs 2009, Thomas 2008, Sato 2012]; dipeptidyl peptidase-IV [Yasuda 2006, Matsuyama-Yokono 2008, Kim 2009, Tahara 2009a, Kuehlmann 2009, Liu 2009, Matsuyama-Yokono 2009a, Someya 2008, Matsuyama-Yokono 2009b, Tahara 2009b]; dipeptidylpeptidase IV [Green 2006b]; dipeptidylpeptidase IV/CD26 [Campbell 2008]; CD26/dipeptidyl peptidase [Preller 2007]; CD26/DP IV [Preller 2007]; sipeptidyl peptidase IV [Pissurlenkar 2007]; dipeptidyl aminopeptidase IV [Ansorge 2009]; DPIV [Ansorge 2009]; dipeptidyl peptidase-4 [Moritoh 2008, Moritoh 2009, Sato 2012]; DPPIV [Tahara 2009a]; dipeptidyl peptidase 4 [Fuchs 2009, Thomas 2008]; DP IV [Kuehlmann 2009, Reinhold 2009]

References:
[Bauvois 1988] Bauvois, B. A collagen-binding glycoprotein on the surface of mouse fibroblasts is identified as dipeptidyl peptidase IV (1988), Biochem. J., 252, 723-731.
[David 1993] David, F.; Bernard, A.M.; Pierres, M.; Marguet, D. Identification of serine 624, aspartic acid 702, and histidine 734 as the catalytic triad residues of mouse dipeptidyl-peptidase IV (CD26). A member of a novel family of nonclassical serine hydrolases (1993), J. Biol. Chem., 268, 17247-17252.
[Rosenblum 2003] Rosenblum, J.S.; Kozarich, J.W. Prolyl peptidases: a serine protease subfamily with high potential for drug discovery (2003), Curr. Opin. Chem. Biol., 7, 496-504.
[Zhu 2003] Zhu, L.; Tamvakopoulos, C.; Xie, D.; Dragovic, J.; Shen, X.; Fenyk-Melody, J.E.; Schmidt, K.; Bagchi, A.; Griffin, P.R.; Thornberry, N.A.; Sinha Roy, R. The role of dipeptidyl peptidase IV in the cleavage of glucagon family peptides: in vivo metabolism of pituitary adenylate cyclase activating polypeptide-(1-38) (2003), J. Biol. Chem., 278, 22418-22423.
[Guieu 2006] Guieu, R.; Fenouillet, E.; Devaux, C.; Fajloun, Z.; Carrega, L.; Sabatier, J.M.; Sauze, N.; Marguet, D. CD26 modulates nociception in mice via its dipeptidyl-peptidase IV activity (2006), Behav. Brain Res., 166, 230-235.
[Edmondson 2006] Edmondson, S.D.; Mastracchio, A.; Mathvink, R.J.; He, J.; Harper, B.; Park, Y.J.; Beconi, M.; Di Salvo, J.; Eiermann, G.J.; He, H.; Leiting, B.; Leone, J.F.; Levorse, D.A.; Lyons, K.; Patel, R.A.; Patel, S.B.; Petrov, A.; Scapin, G.; Shang, J.; Roy, R.S.; Smith, A.; Wu, J.K.; Xu, S.; Zhu, B.; Thornberry, N.A.; Weber, A.E. (2S,3S)-3-Amino-4-(3,3-difluoropyrrolidin-1-yl)-N,N-dimethyl-4-oxo-2-(4-[1,2,4]triazolo[1,5-a]-pyridin-6-ylphenyl)butanamide: a selective alpha-amino amide dipeptidyl peptidase IV inhibitor for the treatment of type 2 diabetes (2006), J. Med. Chem., 49, 3614-3627.
[Kondo 2008] Kondo, T.; Nekado, T.; Sugimoto, I.; Ochi, K.; Takai, S.; Kinoshita, A.; Hatayama, A.; Yamamoto, S.; Kawabata, K.; Nakai, H.; Toda, M. Discovery of long-acting N-(cyanomethyl)-N-alkyl-L-prolinamide inhibitors of dipeptidyl peptidase IV (2008), Bioorg. Med. Chem., 16, 190-208.
[Biftu 2007b] Biftu, T.; Feng, D.; Qian, X.; Liang, G.B.; Kieczykowski, G.; Eiermann, G.; He, H.; Leiting, B.; Lyons, K.; Petrov, A.; Sinha-Roy, R.; Zhang, B.; Scapin, G.; Patel, S.; Gao, Y.D.; Singh, S.; Wu, J.; Zhang, X.; Thornberry, N.A.; Weber, A.E. (3R)-4-[(3R)-3-Amino-4-(2,4,5-trifluorophenyl)butanoyl]-3-(2,2,2-trifluoroethyl)-1,4-diazepan-2-one, a selective dipeptidyl peptidase IV inhibitor for the treatment of type 2 diabetes (2007), Bioorg. Med. Chem. Lett., 17, 49-52.
[Inamoto 2006] Inamoto, T.; Yamochi, T.; Ohnuma, K.; Iwata, S.; Kina, S.; Inamoto, S.; Tachibana, M.; Katsuoka, Y.; Dang, N.H.; Morimoto, C. Anti-CD26 monoclonal antibody-mediated G1-S arrest of human renal clear cell carcinoma Caki-2 is associated with retinoblastoma substrate dephosphorylation, cyclin-dependent kinase 2 reduction, p27(kip1) enhancement, and disruption of binding to the extra (2006), Clin. Cancer Res., 12, 3470-3477.
[Drucker 2007] Drucker, D.J. Dipeptidyl peptidase-4 inhibition and the treatment of type 2 diabetes: preclinical biology and mechanisms of action (2007), Diabetes Care, 30, 1335-1343.
[Green 2006a] Green, B.D.; Irwin, N.; Duffy, N.A.; Gault, V.A.; Oharte, F.P.; Flatt, P.R. Inhibition of dipeptidyl peptidase-IV activity by metformin enhances the antidiabetic effects of glucagon-like peptide-1 (2006), Eur. J. Pharmacol., 547, 192-199.
[Yasuda 2006] Yasuda, N.; Nagakura, T.; Inoue, T.; Yamazaki, K.; Katsutani, N.; Takenaka, O.; Clark, R.; Matsuura, F.; Emori, E.; Yoshikawa, S.; Kira, K.; Ikuta, H.; Okada, T.; Saeki, T.; Asano, O.; Tanaka, I. E3024, 3-but-2-ynyl-5-methyl-2-piperazin-1-yl-3,5-dihydro-4H-imidazo[4,5-d]pyridazin-4-one tosylate, is a novel, selective and competitive dipeptidyl peptidase-IV inhibitor (2006), Eur. J. Pharmacol., 548, 181-187.
[Green 2006b] Green, B.D.; Flatt, P.R.; Bailey, C.J. Inhibition of dipeptidylpeptidase IV activity as a therapy of type 2 diabetes (2006), Expert. Opin. Emerg. Drugs, 11, 525-539.
[Campbell 2008] Campbell, T.B.; Broxmeyer, H.E. CD26 inhibition and hematopoiesis: a novel approach to enhance transplantation (2008), Front. Biosci., 13, 1795-1805.
[Preller 2007] Preller, V.; Gerber, A.; Wrenger, S.; Togni, M.; Marguet, D.; Tadje, J.; Lendeckel, U.; Roecken, C.; Faust, J.; Neubert, K.; Schraven, B.; Martin, R.; Ansorge, S.; Brocke, S.; Reinhold, D. TGF-beta1-mediated control of central nervous system inflammation and autoimmunity through the inhibitory receptor CD26 (2007), J. Immunol., 178, 4632-4640.
[Pissurlenkar 2007] Pissurlenkar, R.R.; Shaikh, M.S.; Coutinho, E.C. 3D-QSAR studies of dipeptidyl peptidase IV inhibitors using a docking based alignment (2007), J. Mol. Model., 13, 1047-1071.
[Yamazaki 2007] Yamazaki, K.; Yasuda, N.; Inoue, T.; Yamamoto, E.; Sugaya, Y.; Nagakura, T.; Shinoda, M.; Clark, R.; Saeki, T.; Tanaka, I. Effects of the combination of a dipeptidyl peptidase IV inhibitor and an insulin secretagogue on glucose and insulin levels in mice and rats (2007), J. Pharmacol. Exp. Ther., 320, 738-746.
[Roy 2007] Roy, S.; Khanna, V.; Mittra, S.; Dhar, A.; Singh, S.; Mahajan, D.C.; Priyadarsiny, P.; Davis, J.A.; Sattigeri, J.; Saini, K.S.; Bansal, V.S. Combination of dipeptidylpeptidase IV inhibitor and low dose thiazolidinedione: preclinical efficacy and safety in db/db mice (2007), Life Sci., 81, 72-79.
[Ahren 2007c] Ahren, B.; Winzell, M.S.; Wierup, N.; Sundler, F.; Burkey, B.; Hughes, T.E. DPP-4 inhibition improves glucose tolerance and increases insulin and GLP-1 responses to gastric glucose in association with normalized islet topography in mice with beta-cell-specific overexpression of human islet amyloid polypeptide (2007), Regul. Pept., 143, 97-103.
[Matsuyama-Yokono 2008] Matsuyama-Yokono, A.; Tahara, A.; Nakano, R.; Someya, Y.; Nagase, I.; Hayakawa, M.; Shibasaki, M. ASP8497 is a novel selective and competitive dipeptidyl peptidase-IV inhibitor with antihyperglycemic activity (2008), Biochem. Pharmacol., 76, 98-107.
[Ansorge 2009] Ansorge, S.; Bank, U.; Heimburg, A.; Helmuth, M.; Koch, G.; Tadje, J.; Lendeckel, U.; Wolke, C.; Neubert, K.; Faust, J.; Fuchs, P.; Reinhold, D.; Thielitz, A.; Taeger, M. Recent insights into the role of dipeptidyl aminopeptidase IV (DPIV) and aminopeptidase N (APN) families in immune functions (2009), Clin. Chem. Lab. Med., 47, 253-261.
[Kim 2008b] Kim, S.J.; Nian, C.; Doudet, D.J.; McIntosh, C.H. Inhibition of dipeptidyl peptidase IV with sitagliptin (MK0431) prolongs islet graft survival in streptozotocin-induced diabetic mice (2008), Diabetes, 57, 1331-1339.
[Kim 2009] Kim, S.J.; Nian, C.; Doudet, D.J.; McIntosh, C.H. Dipeptidyl peptidase IV inhibition with MK0431 improves islet graft survival in diabetic NOD mice partially via T-cell modulation (2009), Diabetes, 58, 641-651.
[Moritoh 2008] Moritoh, Y.; Takeuchi, K.; Asakawa, T.; Kataoka, O.; Odaka, H. Chronic administration of alogliptin, a novel, potent, and highly selective dipeptidyl peptidase-4 inhibitor, improves glycemic control and beta-cell function in obese diabetic ob/ob mice (2008), Eur. J. Pharmacol., 588, 325-332.
[Moritoh 2009] Moritoh, Y.; Takeuchi, K.; Asakawa, T.; Kataoka, O.; Odaka, H. The dipeptidyl peptidase-4 inhibitor alogliptin in combination with pioglitazone improves glycemic control, lipid profiles, and increases pancreatic insulin content in ob/ob mice (2009), Eur. J. Pharmacol., 602, 448-454.
[Tahara 2009a] Tahara, A.; Matsuyama-Yokono, A.; Nakano, R.; Someya, Y.; Hayakawa, M.; Shibasaki, M. Effects of the combination of dipeptidyl peptidase-IV inhibitor ASP8497 and antidiabetic drugs in streptozotocin-nicotinamide-induced mildly diabetic mice (2009), Eur. J. Pharmacol., 605, 170-176.
[Connolly 2008] Connolly, B.A.; Sanford, D.G.; Chiluwal, A.K.; Healey, S.E.; Peters, D.E.; Dimare, M.T.; Wu, W.; Liu, Y.; Maw, H.; Zhou, Y.; Li, Y.; Jin, Z.; Sudmeier, J.L.; Lai, J.H.; Bachovchin, W.W. Dipeptide boronic acid inhibitors of dipeptidyl peptidase IV: determinants of potency and in vivo efficacy and safety (2008), J. Med. Chem., 51, 6005-6013.
[Fuchs 2009] Fuchs, H.; Tillement, J.P.; Urien, S.; Greischel, A.; Roth, W. Concentration-dependent plasma protein binding of the novel dipeptidyl peptidase 4 inhibitor BI 1356 due to saturable binding to its target in plasma of mice, rats and humans (2009), J. Pharm. Pharmacol., 61, 55-62.
[Thomas 2008] Thomas, L.; Eckhardt, M.; Langkopf, E.; Tadayyon, M.; Himmelsbach, F.; Mark, M. (R)-8-(3-amino-piperidin-1-yl)-7-but-2-ynyl-3-methyl-1-(4-methyl-quinazolin-2-ylmethyl)-3,7-dihydro-purine-2,6-dione (BI 1356), a novel xanthine-based dipeptidyl peptidase 4 inhibitor, has a superior potency and longer duration of action compared with oth (2008), J. Pharmacol. Exp. Ther., 325, 175-182.
[Cheng 2008] Cheng, Q.; Law, P.K.; de Gasparo, M.; Leung, P.S. Combination of the dipeptidyl peptidase IV inhibitor LAF237 [(S)-1-[(3-hydroxy-1-adamantyl)ammo]acetyl-2-cyanopyrrolidine] with the angiotensin II type 1 receptor antagonist valsartan [N-(1-oxopentyl)-N-[[2-(1H-tetrazol-5-yl)-[1,1-biphenyl]-4-yl]methyl]-L-valine ] enhances pancreatic islet morphology and function in a mouse model of type 2 diabetes (2008), J. Pharmacol. Exp. Ther., 327, 683-691.
[Kuehlmann 2009] Kuehlmann, U.C.; Chwieralski, C.E.; van den Brule, S.; Roecken, C.; Reinhold, D.; Welte, T.; Buehling, F. Modulation of cytokine production and silica-induced lung fibrosis by inhibitors of aminopeptidase N and of dipeptidyl peptidase-IV-related proteases (2009), Life Sci., 84, 1-11.
[Liu 2009] Liu, X.; Harada, N.; Yamane, S.; Kitajima, L.; Uchida, S.; Hamasaki, A.; Mukai, E.; Toyoda, K.; Yamada, C.; Yamada, Y.; Seino, Y.; Inagaki, N. Effects of long-term dipeptidyl peptidase-IV inhibition on body composition and glucose tolerance in high fat diet-fed mice (2009), Life Sci., 84, 876-881.
[Matsuyama-Yokono 2009a] Matsuyama-Yokono, A.; Tahara, A.; Nakano, R.; Someya, Y.; Shiraki, K.; Hayakawa, M.; Shibasaki, M. Antidiabetic effects of dipeptidyl peptidase-IV inhibitors and sulfonylureas in streptozotocin-nicotinamide-induced mildly diabetic mice (2009), Metab. Clin. Exp., 58, 379-386.
[Someya 2008] Someya, Y.; Tahara, A.; Nakano, R.; Matsuyama-Yokono, A.; Nagase, I.; Fukunaga, Y.; Takasu, T.; Hayakawa, M.; Shibasaki, M. Pharmacological profile of ASP8497, a novel, selective, and competitive dipeptidyl peptidase-IV inhibitor, in vitro and in vivo (2008), Naunyn Schmiedebergs Arch. Pharmacol., 377, 209-217.
[Matsuyama-Yokono 2009b] Matsuyama-Yokono, A.; Tahara, A.; Nakano, R.; Someya, Y.; Hayakawa, M.; Shibasaki, M. Chronic inhibition of dipeptidyl peptidase-IV with ASP8497 improved the HbA(1c) level, glucose intolerance, and lipid parameter level in streptozotocin-nicotinamide-induced diabetic mice (2009), Naunyn Schmiedebergs Arch. Pharmacol., 379, 191-199.
[Tahara 2009b] Tahara, A.; Matsuyama-Yokono, A.; Nakano, R.; Someya, Y.; Hayakawa, M.; Shibasaki, M. Evaluation of the antidiabetic effects of dipeptidyl peptidase-IV inhibitor ASP8497 in streptozotocin-nicotinamide-induced mildly diabetic mice (2009), Pharmacology, 83, 177-187.
[Vora 2009] Vora, K.; Porter, G.; Peng, R.; Cui, Y.; Pryor, K.; Eiermann, G.; Zaller, D. Genetic ablation or pharmacological blockade of dipeptidyl peptidase IV does not impact T cell-dependent immune responses (2009), BMC Immunol., 10, 19.
[Reinhold 2009] Reinhold, D.; Goihl, A.; Wrenger, S.; Reinhold, A.; Kuehlmann, U.C.; Faust, J.; Neubert, K.; Thielitz, A.; Brocke, S.; Taeger, M.; Ansorge, S.; Bank, U. Role of dipeptidyl peptidase IV (DP IV)-like enzymes in T lymphocyte activation: investigations in DP IV/CD26-knockout mice (2009), Clin. Chem. Lab. Med., 47, 268-274.
[Sato 2012] Sato, K.; Nakamura, A.; Shirakawa, J.; Muraoka, T.; Togashi, Y.; Shinoda, K.; Orime, K.; Kubota, N.; Kadowaki, T.; Terauchi, Y. Impact of the dipeptidyl peptidase-4 inhibitor vildagliptin on glucose tolerance and beta-cell function and mass in insulin receptor substrate-2-knockout mice fed a high-fat diet (2012), Endocrinology, 153, 1093-1102.
[Herlihy 2013] Herlihy, S.E.; Pilling, D.; Maharjan, A.S.; Gomer, R.H. Dipeptidyl peptidase IV is a human and murine neutrophil chemorepellent (2013), J. Immunol., 190, 6468-6477.